Relations of Homo sapiens TEKT2 in Comparative Toxicogenomics Database, through Pathway Commons
Pathway Commons computed the links between genes from records about chemicals. Many just mean that two genes share a chemical or a treatment in the cited papers.

TEKT2 has its expression controlled by NOG [PMID 27188386].
TEKT2 is affected by Licochalcone B [PMID 33647349]; aristolochic acid A [PMID 33212167]; arsenite(3-) [PMID 23974009]; benzo[a]pyrene [PMID 27901495]; dorsomorphin [PMID 27188386]; mercury dibromide [PMID 26272509, 27188386]; methylmercury chloride [PMID 28001369]; p-chloromercuribenzoic acid [PMID 26272509, 27188386]; phenylmercury acetate [PMID 26272509, 27188386]; trichostatin A [PMID 24935251]; valproic acid [PMID 23179753, 29154799].